Escherichia coli K-12 MG1655: enzymatic reactions outside pathways, EC 1.97

Source: EcoCyc

Reactions:
- S-adenosyl-L-methionine + pyruvate formate-lyase (inactive) + a reduced flavodoxin => pyruvate formate-lyase + 5'-deoxyadenosine + L-methionine + an oxidized flavodoxin (EC 1.97.1.4; 1.97.1.4-A-RXN)
   enzyme: pyruvate formate-lyase activating enzyme, encoded by pflA (b0902); cofactors: K+, [4Fe-4S] iron-sulfur cluster; activated by pyruvate, pyruvate (allosteric), free Fe++; inhibited by S-adenosyl-L-homocysteine (competitive); Km pyruvate formate-lyase (inactive) 1.4 µM, pyruvate formate-lyase (inactive) 1.2 µM, S-adenosyl-L-methionine 2.8 µM; kcat pyruvate formate-lyase (inactive) 0.0833333 /s; evidence: experimental, PMID 4902610, 6364987, 8260492, 11444864, 24338017, 28768413, 9478932. Note: Pyruvate or oxamate are required for optimal PFL activation [PMID 24338017].
- S-adenosyl-L-methionine + 2-oxobutanoate formate-lyase/pyruvate formate-lyase 4 + a reduced flavodoxin => 5'-deoxyadenosine + activated 2-oxobutanoate formate-lyase / pyruvate formate-lyase 4 + an oxidized flavodoxin (EC 1.97.1.4; TDCEACT1-RXN)
   enzyme: pyruvate formate-lyase activating enzyme, encoded by pflA (b0902); cofactors: [4Fe-4S] iron-sulfur cluster; evidence: experimental, PMID 9484901
- selenate + a reduced electron acceptor => selenite + H2O + an oxidized electron acceptor (EC 1.97.1.9; RXN0-2101)
   enzyme: selenate reductase, encoded by ynfH (b1590) + ynfG (b1589) + ynfF (b1588) + ynfE (b1587); evidence: experimental, PMID 19415239
- tellurite + a reduced electron acceptor => Te0 + an oxidized electron acceptor (EC 1.97.1; RXN-15119)
   enzyme: tellurite reductase, encoded by narV (b1465) + narZ (b1468) + narY (b1467); evidence: experimental, PMID 9141681. Note: Tellurite reductase activity was measured with benzyl viologen as an electron donor [PMID 9141681].
   enzyme: tellurite reductase, encoded by narI (b1227) + narH (b1225) + narG (b1224); evidence: experimental, PMID 9141681. Note: Tellurite reductase activity was measured using benzyl viologen as an electron donor [PMID 9141681]
   enzyme: tellurite reductase, encoded by lpd (b0116); evidence: experimental, PMID 18675788
   enzyme: tellurite reductase, encoded by rclA (b0304); Km tellurite 517 µM; evidence: experimental, PMID 27507969
- S-adenosyl-L-methionine + an inactive ribonucleoside triphosphate reductase + a reduced flavodoxin => an active ribonucleoside triphosphate reductase + 5'-deoxyadenosine + L-methionine + a flavodoxin semiquinone + H+ (EC 1.97.1; RNTRACTIV-RXN)
   enzyme: ribonucleoside triphosphate reductase activase, encoded by nrdG (b4237); cofactors: [4Fe-4S] iron-sulfur cluster; evidence: experimental, PMID 10531327
